Salb-GEM: Lysine biosynthesis
Organism: Streptomyces albus J1074
1 reaction and 1 gene.
The model file names no subsystems; reactions are grouped by the subsystem or pathway that their identifiers have in BiGG, VMH, KEGG or MetaCyc, so a group may be only a fragment of its pathway.

1. tetrahydrodipicolinate acetyltransferase (THPAT), EC 2.3.1.89
   Acetyl-CoA + H2O + 2,3,4,5-Tetrahydrodipicolinate -> CoA + L-2-acetamido-6-oxoheptanedioate  (cytoplasm)
   Genes: XNR_0559
   Note: Included by getModelFromHomology